LRRFIP1: innate immunity interactions
Curated in InnateDB. Organism: Homo sapiens.

LRRFIP1 interacts with EZH2 (physical association). anti bait coimmunoprecipitation, lymphocyte, chronic myeloid leukemia cell line, PMID 24567534; coimmunoprecipitation, lymphocyte, chronic myeloid leukemia cell line, PMID 24567534
LRRFIP1 interacts with MIR21 (transcriptional regulation; MIR21 dna). enzymatic study, astrocyte, glioma cell line, PMID 19559015
LRRFIP1 interacts with TNF (physical association; TNF dna). chromatin immunoprecipitation assay, monocyte, peripheral blood, PMID 16199883; chromatin immunoprecipitation assay, lymphocyte, chronic myeloid leukemia cell line, PMID 24567534
LRRFIP1 physically associates with LRRFIP1 (physical association). coimmunoprecipitation, lymphocyte, chronic myeloid leukemia cell line, PMID 24567534
SUZ12 interacts with LRRFIP1 (physical association). anti bait coimmunoprecipitation, lymphocyte, chronic myeloid leukemia cell line, PMID 24567534
Ubiquitination reaction involving LRRFIP1 and UBB (ubiquitination reaction). ubiquitinase assay, T cell, T-lymphocyte cell line, PMID 24816145